nr5a2 (ZFIN:ZDB-GENE-990415-79)
Organism: Danio rerio
Type: Gene Ontology causal activity model

Annotated activities:
- nr5a2 has DNA binding [author statement without traceable support: PMID 15768398]
- nr5a2 has DNA-binding transcription factor activity [direct assay: PMID 14517294]
- nr5a2 acts causally upstream of or within hepatoblast differentiation [mutant phenotype: PMID 27474396]
- nr5a2 acts causally upstream of or within cartilage development [mutant phenotype: PMID 18950725]
- nr5a2 acts causally upstream of or within digestive tract development [mutant phenotype: PMID 28642062]
- nr5a2 acts causally upstream of or within regulation of DNA-templated transcription [genetic interaction: PMID 28642062]
- nr5a2 acts causally upstream of or within exocrine pancreas development [mutant phenotype: PMID 28642062]
- nr5a2 acts causally upstream of or within liver development [mutant phenotype: PMID 28642062]
- nr5a2 has protein binding; input ctnnb2; input nr5a2 [physical interaction: PMID 28642062]
- nr5a2 has protein binding; input ctnnb1; input nr5a2 [physical interaction: PMID 28642062]